KNOTH_COL-0_48H-INA-TREATMENT_DN
Arabidopsis thaliana, PlantGSEA

Down-regulated in Col-0 after 48h INA treatment (Table S5 PubmedID:19304930)

Collection: Literature

Genes (87):
- AGP7 (arabinogalactan protein 7)
- AT1G02620 (Ras-related small GTP-binding family protein)
- AT1G05070 (transmembrane protein, putative (DUF1068))
- AT1G12250 (Pentapeptide repeat-containing protein)
- AT1G19320 (Pathogenesis-related thaumatin superfamily protein)
- AT1G21070 (Nucleotide-sugar transporter family protein)
- AT1G21790 (TRAM, LAG1 and CLN8 (TLC) lipid-sensing domain containing protein)
- AT1G27050 (homeobox leucine zipper protein)
- AT1G28100 (uncharacterized protein)
- AT1G29070 (Ribosomal protein L34)
- AT1G29520 (AWPM-19-like family protein)
- AT1G29980 (choice-of-anchor C domain protein, putative (Protein of unknown function, DUF642))
- AT1G35420 (alpha/beta-Hydrolases superfamily protein)
- AT1G56500 (haloacid dehalogenase-like hydrolase family protein)
- AT1G56720 (Protein kinase superfamily protein)
- AT1G64355 (1-acyl-sn-glycerol-3-phosphate acyltransferase)
- AT1G64380 (Integrase-type DNA-binding superfamily protein)
- AT1G76020 (Thioredoxin superfamily protein)
- AT2G03740 (late embryogenesis abundant domain-containing protein / LEA domain-containing protein)
- AT2G18890 (Protein kinase superfamily protein)
- AT2G28810 (Dof-type zinc finger DNA-binding family protein)
- AT2G29290 (NAD(P)-binding Rossmann-fold superfamily protein)
- AT2G41990 (late embryogenesis abundant protein)
- AT2G44920 (Tetratricopeptide repeat (TPR)-like superfamily protein)
- AT2G46580 (Pyridoxamine 5'-phosphate oxidase family protein)
- AT3G06840 (uncharacterized protein)
- AT3G07540 (Actin-binding FH2 (formin homology 2) family protein)
- AT3G15690 (Single hybrid motif superfamily protein)
- AT3G24506 (uncharacterized protein)
- AT3G48450 (RPM1-interacting protein 4 (RIN4) family protein)
- AT3G51510 (uncharacterized protein)
- AT3G52155 (Phosphoglycerate mutase family protein)
- AT3G56130 (biotin/lipoyl attachment domain-containing protein)
- AT3G60210 (GroES-like family protein)
- AT3G60290 (2-oxoglutarate (2OG) and Fe(II)-dependent oxygenase superfamily protein)
- AT4G19830 (FKBP-like peptidyl-prolyl cis-trans isomerase family protein)
- AT4G22830 (YCF49-like protein)
- AT4G27435 (fiber (DUF1218))
- AT4G34215 (carbohydrate esterase, putative (DUF303))
- AT4G37250 (Leucine-rich repeat protein kinase family protein)
- AT5G05890 (UDP-Glycosyltransferase superfamily protein)
- AT5G10160 (Thioesterase superfamily protein)
- AT5G11460 (hypothetical protein (DUF581))
- AT5G13140 (Pollen Ole e 1 allergen and extensin family protein)
- AT5G23750 (Remorin family protein)
- AT5G23870 (Pectinacetylesterase family protein)
- AT5G25490 (Ran BP2/NZF zinc finger-like superfamily protein)
- AT5G47310 (PPPDE putative thiol peptidase family protein)
- AT5G47330 (alpha/beta-Hydrolases superfamily protein)
- AT5G58480 (O-Glycosyl hydrolases family 17 protein)
- AT5G59250 (Major facilitator superfamily protein)
- AT5G64380 (Inositol monophosphatase family protein)
- BAM2 (beta-amylase 2)
- BCCP2 (biotin carboxyl carrier protein 2)
- bHLH071 (beta HLH protein 71)
- CIL (CCT motif family protein)
- CYTC6A (Cytochrome c)
- DWF4 (Cytochrome P450 superfamily protein)
- FAH2 (fatty acid hydroxylase 2)
- FAP3 (Chalcone-flavanone isomerase family protein)
- Fes1B (Fes1B)
- FLA2 (FASCICLIN-like arabinogalactan 2)
- FLA8 (FASCICLIN-like arabinogalactan protein 8)
- GAMMA-TIP (gamma tonoplast intrinsic protein)
- IREG1 (iron regulated 1)
- KAS III (3-ketoacyl-acyl carrier protein synthase III)
- KNAT3 (homeobox protein knotted-1-like 3)
- KPHMT1 (ketopantoate hydroxymethyltransferase 1)
- LPA2 (low psii accumulation2)
- MEE47 (hypothetical protein (DUF688))
- MES7 (methyl esterase 7)
- MOD1 (NAD(P)-binding Rossmann-fold superfamily protein)
- NPSN12 (Putative plant snare 12)
- PDCB3 (plasmodesmata callose-binding protein 3)
- pde191 (Mitochondrial transcription termination factor family protein)
- PRPL35 (Ribosomal protein L35)
- PRT1 (proteolysis 1)
- RBL10 (RHOMBOID-like protein 10)
- scpl25 (serine carboxypeptidase-like 25)
- SEP3 (K-box region and MADS-box transcription factor family protein)
- SOFL1 (SOB five-like 1)
- SP1L2 (SPIRAL1-like2)
- STE1 (sterol 1)
- TCP4 (TCP family transcription factor 4)
- THI2.2 (thionin 2.2)
- Tic20-II (putative conserved protein ycf60)
- XYP2 (Bifunctional inhibitor/lipid-transfer protein/seed storage 2S albumin superfamily protein)
